Relations of Homo sapiens PPP1R14A in Comparative Toxicogenomics Database, through Pathway Commons
This database curates links between chemicals and genes. Its gene-to-gene pairs are inferred by rule, often only because both genes are linked to the same chemical, so the cited papers may not show a direct effect.

PPP1R14A has its expression controlled by NOG [PMID 27188386].
PPP1R14A is affected by 17beta-estradiol [PMID 20660070]; 4,4'-sulfonyldiphenol [PMID 31601247]; 5-aza-2'-deoxycytidine [PMID 23300844]; Arsenic [PMID 25304211]; FR900359 [PMID 37730182]; N(alpha)-methyl-L-tryptophan [PMID 31054353]; all-trans-retinoic acid [PMID 18230668, 23724009]; atrazine [PMID 22378314, 25929836]; benzo[a]pyrene [PMID 27901495]; bis(2-chloroethyl) sulfide [PMID 25102026]; butanal [PMID 26079696]; carbamazepine [PMID 25979313]; cisplatin [PMID 23300844, 27392435]; dorsomorphin [PMID 27188386]; entinostat [PMID 26272509, 27188386]; methylmercury chloride [PMID 27188386]; nickel atom [PMID 25583101]; pentanal [PMID 26079696]; progesterone [PMID 20660070]; sunitinib [PMID 31533062]; thimerosal [PMID 27188386]; trichostatin A [PMID 15901671, 24935251, 26705709, 27188386]; valproic acid [PMID 15901671, 23179753, 25979313, 26272509, 27188386, 28001369 and 1 more]; vorinostat [PMID 27188386].